An enzyme

This enzyme is Transferred to 1.17.99.4.
EC 1.2.99.1
Class: Oxidoreductases > Acting on the aldehyde or oxo group of donors > With unknown physiological acceptors

[Comment]
  Transferred entry: uracil dehydrogenase. Now EC 1.17.99.4, uracil/thymine dehydrogenase

[History]
  EC 1.2.99.1 created 1961, deleted 1984
